Glycolysis/Gluconeogenesis in Acetobacter tropicalis
Subsystem of Ankrah2021 - Genome scale metabolic model of Drosophila gut microbe Acetobacter tropicalis (BioModels MODEL2002040004), a genome-scale metabolic model of Acetobacter tropicalis. It holds 5 reactions and 15 genes.

reaction | equation | compartment | EC | gene rule | PMID
Triose-phosphate isomerase | Glyceraldehyde 3-phosphate <-> Dihydroxyacetone phosphate | cytoplasm | 5.3.1.1 | AtDm6_3034 | -
Glyceraldehyde-3-phosphate dehydrogenase | Glyceraldehyde 3-phosphate + NAD+ + Phosphate <-> 3-Phospho-D-glyceroyl phosphate + H+ + NADH | cytoplasm | 1.2.1.12 | AtDm6_1137 | -
Pyruvate dehydrogenase | CoA + NAD+ + Pyruvate -> Acetyl-CoA + CO2 + NADH | cytoplasm | 1.8.1.4, 1.2.4.1, 2.3.1.12 | ((AtDm6_2531 and AtDm6_0317) or AtDm6_3026 or AtDm6_3027) and (AtDm6_1232 or AtDm6_0618 or AtDm6_3025) and (AtDm6_1389 or AtDm6_1233 or AtDm6_3024) and AtDm6_0936 | -
Phosphofructokinase | ATP + D-Fructose 6-phosphate -> ADP + D-Fructose 1,6-bisphosphate + H+ | cytoplasm | 2.7.1.11 | AtDm6_0133 | -
Fructose-bisphosphatase | D-Fructose 1,6-bisphosphate + H2O -> D-Fructose 6-phosphate + Phosphate | cytoplasm | 3.1.3.11 | AtDm6_0791 | -

Genes: AtDm6_0133, AtDm6_0791, AtDm6_3034, AtDm6_1137, AtDm6_2531, AtDm6_0317, AtDm6_3026, AtDm6_3027, AtDm6_1232, AtDm6_0618, AtDm6_3025, AtDm6_1389, AtDm6_1233, AtDm6_3024, AtDm6_0936